MNXR161948: Phospholipid: diacylglycerol acyltransferase (16:0/20:5(5Z,8Z,11Z,14Z,17Z)/18:2(9Z,12Z))

Reaction: 1,2-Diacyl-sn-glycerol(16:0/20:5(5Z,8Z,11Z,14Z,17Z)) (MNXM1091517) + Phosphatidylcholine(14:0/18:2(9Z,12Z)) (MNXM1093707) = 1-14:0-2-lysophosphatidylcholine (MNXM1091648) + Triacylglycerol (16:0/20:5(5Z,8Z,11Z,14Z,17Z)/18:2(9Z,12Z)) (MNXM1094181)
Not balanced or not checked.
Compounds:
- 1,2-Diacyl-sn-glycerol(16:0/20:5(5Z,8Z,11Z,14Z,17Z)) (MNXM1091517; biggM:12dgr160205n3)
- Phosphatidylcholine(14:0/18:2(9Z,12Z)) (MNXM1093707; biggM:pc140182n6)
- 1-14:0-2-lysophosphatidylcholine (MNXM1091648; biggM:1agpc140)
- Triacylglycerol (16:0/20:5(5Z,8Z,11Z,14Z,17Z)/18:2(9Z,12Z)) (MNXM1094181; biggM:tag160205n3182n6)

The same reaction in each source database:
- BiGG PLDAGAT_PALM_EPA_LNA_PC_1_c (Phospholipid: diacylglycerol acyltransferase (16:0/20:5(5Z,8Z,11Z,14Z,17Z)/18:2(9Z,12Z))): 1-14:0-2-lysophosphatidylcholine + Triacylglycerol (16:0/20:5(5Z,8Z,11Z,14Z,17Z)/18:2(9Z,12Z)) = 1,2-Diacyl-sn-glycerol(16:0/20:5(5Z,8Z,11Z,14Z,17Z)) + Phosphatidylcholine(14:0/18:2(9Z,12Z))
